Stefan2008 - calmodulin allostery (BioModels BIOMD0000000183) (part 2 of 3)

Organism: Mammalia
Publication: PMID 18669651
Annotated as: KEGG ko04720, Reactome REACT_9053.2, GO:0005516, GO:0004683, GO:0004722, GO:0031915, GO:0005513

Stefan2008 - calmodulin allostery
An allosteric model for calmodulin activation, in which binding to calcium facilitates the transition between a low-affinity [tense (T)] and a high-affinity [relaxed (R)] state.
This model is described in the article:
An allosteric model of calmodulin explains differential activation of PP2B and CaMKII.
Stefan MI, Edelstein SJ, Le Novère N
Proc. Natl. Acad. Sci. U.S.A. 2008 Aug; 105(31): 10768-10773
Abstract:
Calmodulin plays a vital role in mediating bidirectional synaptic plasticity by activating either calcium/calmodulin-dependent protein kinase II (CaMKII) or protein phosphatase 2B (PP2B) at different calcium concentrations. We propose an allosteric model for calmodulin activation, in which binding to calcium facilitates the transition between a low-affinity [tense (T)] and a high-affinity [relaxed (R)] state. The four calcium-binding sites are assumed to be nonidentical. The model is consistent with previously reported experimental data for calcium binding to calmodulin. It also accounts for known properties of calmodulin that have been difficult to model so far, including the activity of nonsaturated forms of calmodulin (we predict the existence of open conformations in the absence of calcium), an increase in calcium affinity once calmodulin is bound to a target, and the differential activation of CaMKII and PP2B depending on calcium concentration.

121. Ca binding to camT_ca3_ABD site C (non-covalent binding): camT_ca3_ABD + ca => camT_ca4_ABCD
   rate = compartment_0 * parameter_0 * species_29 * species_1
122. Ca binding to camT_ca3_ACD site B (non-covalent binding): camT_ca3_ACD + ca => camT_ca4_ABCD
   rate = compartment_0 * parameter_0 * species_30 * species_1
123. Ca binding to camT_ca3_BCD site A (non-covalent binding): camT_ca3_BCD + ca => camT_ca4_ABCD
   rate = compartment_0 * parameter_0 * species_31 * species_1
124. Ca dissociating from camT_ca4_ABCD site D (dissociation): camT_ca4_ABCD => camT_ca3_ABC + ca
   rate = compartment_0 * parameter_8 * species_32
125. Ca dissociating from camT_ca4_ABCD site C (dissociation): camT_ca4_ABCD => camT_ca3_ABD + ca
   rate = compartment_0 * parameter_7 * species_32
126. Ca dissociating from camT_ca4_ABCD site B (dissociation): camT_ca4_ABCD => camT_ca3_ACD + ca
   rate = compartment_0 * parameter_6 * species_32
127. Ca dissociating from camT_ca4_ABCD site A (dissociation): camT_ca4_ABCD => camT_ca3_BCD + ca
   rate = compartment_0 * parameter_5 * species_32
128. Transition camR to camT (conformational transition): camR => camT
   rate = compartment_0 * parameter_9 * species_0
129. Transition camT to camR (conformational transition): camT => camR
   rate = compartment_0 * parameter_10 * species_17
130. Transition camR_ca1_A to camT_ca1_A (conformational transition): camR_ca1_A => camT_ca1_A
   rate = compartment_0 * transition1_R_T(parameter_9, parameter_10, species_2)
131. Transition camR_ca1_B to camT_ca1_B (conformational transition): camR_ca1_B => camT_ca1_B
   rate = compartment_0 * transition1_R_T(parameter_9, parameter_12, species_3)
132. Transition camR_ca1_C to camT_ca1_C (conformational transition): camR_ca1_C => camT_ca1_C
   rate = compartment_0 * transition1_R_T(parameter_9, parameter_13, species_4)
133. Transition camR_ca1_D to camT_ca1_D (conformational transition): camR_ca1_D => camT_ca1_D
   rate = compartment_0 * transition1_R_T(parameter_9, parameter_14, species_5)
134. Transition camT_ca1_A to camR_ca1_A (conformational transition): camT_ca1_A => camR_ca1_A
   rate = compartment_0 * function_1(parameter_10, parameter_11, species_18)
135. Transition camT_ca1_B to camR_ca1_B (conformational transition): camT_ca1_B => camR_ca1_B
   rate = compartment_0 * function_2(parameter_10, parameter_12, species_19)
136. Transition camT_ca1_C to camR_ca1_C (conformational transition): camT_ca1_C => camR_ca1_C
   rate = compartment_0 * function_3(parameter_10, parameter_13, species_20)
137. Transition camT_ca1_D to camR_ca1_D (conformational transition): camT_ca1_D => camR_ca1_D
   rate = compartment_0 * function_4(parameter_10, parameter_14, species_21)
138. Transition camR_ca2_AB to camT_ca2_AB (conformational transition): camR_ca2_AB => camT_ca2_AB
   rate = compartment_0 * function_5(parameter_11, parameter_12, parameter_9, species_6)
139. Transition camR_ca2_AC to camT_ca2_AC (conformational transition): camR_ca2_AC => camT_ca2_AC
   rate = compartment_0 * function_6(parameter_11, parameter_13, parameter_9, species_7)
140. Transition camR_ca2_AD to camT_ca2_AD (conformational transition): camR_ca2_AD => camT_ca2_AD
   rate = compartment_0 * function_7(parameter_11, parameter_14, parameter_9, species_8)
141. Transition camR_ca2_BC to camT_ca2_BC (conformational transition): camR_ca2_BC => camT_ca2_BC
   rate = compartment_0 * function_8(parameter_12, parameter_13, parameter_9, species_9)
142. Transition camR_ca2_BD to camT_ca2_BD (conformational transition): camR_ca2_BD => camT_ca2_BD
   rate = compartment_0 * function_9(parameter_12, parameter_14, parameter_9, species_10)
143. Transition camR_ca2_CD to camT_ca2_CD (conformational transition): camR_ca2_CD => camT_ca2_CD
   rate = compartment_0 * function_10(parameter_13, parameter_14, parameter_9, species_11)
144. Transition camT_ca2_AB to camR_ca2_AB (conformational transition): camT_ca2_AB => camR_ca2_AB
   rate = compartment_0 * function_11(parameter_10, parameter_11, parameter_12, species_22)
145. Transition camT_ca2_AC to camR_ca2_AC (conformational transition): camT_ca2_AC => camR_ca2_AC
   rate = compartment_0 * function_12(parameter_10, parameter_11, parameter_13, species_23)
146. Transition camT_ca2_AD to camR_ca2_AD (conformational transition): camT_ca2_AD => camR_ca2_AD
   rate = compartment_0 * function_13(parameter_10, parameter_11, parameter_14, species_24)
147. Transition camT_ca2_BC to camR_ca2_BC (conformational transition): camT_ca2_BC => camR_ca2_BC
   rate = compartment_0 * function_14(parameter_10, parameter_12, parameter_13, species_25)
148. Transition camT_ca2_BD to camR_ca2_BD (conformational transition): camT_ca2_BD => camR_ca2_BD
   rate = compartment_0 * function_15(parameter_10, parameter_12, parameter_14, species_26)
149. Transition camT_ca2_CD to camR_ca2_CD (conformational transition): camT_ca2_CD => camR_ca2_CD
   rate = compartment_0 * function_16(parameter_10, parameter_13, parameter_14, species_27)
150. Transition camR_ca3_ABC to camT_ca3_ABC (conformational transition): camR_ca3_ABC => camT_ca3_ABC
   rate = compartment_0 * function_17(parameter_11, parameter_12, parameter_13, parameter_9, species_12)
151. Transition camR_ca3_ABD to camT_ca3_ABD (conformational transition): camR_ca3_ABD => camT_ca3_ABD
   rate = compartment_0 * function_18(parameter_11, parameter_12, parameter_14, parameter_9, species_13)
152. Transition camR_ca3_ACD to camT_ca3_ACD (conformational transition): camR_ca3_ACD => camT_ca3_ACD
   rate = compartment_0 * function_19(parameter_11, parameter_13, parameter_14, parameter_9, species_14)
153. Transition camR_ca3_BCD to camT_ca3_BCD (conformational transition): camR_ca3_BCD => camT_ca3_BCD
   rate = compartment_0 * function_20(parameter_12, parameter_13, parameter_14, parameter_9, species_15)
154. Transition camT_ca3_ABC to camR_ca3_ABC (conformational transition): camT_ca3_ABC => camR_ca3_ABC
   rate = compartment_0 * function_21(parameter_10, parameter_11, parameter_12, parameter_13, species_28)
155. Transition camT_ca3_ABD to camR_ca3_ABD (conformational transition): camT_ca3_ABD => camR_ca3_ABD
   rate = compartment_0 * function_22(parameter_10, parameter_11, parameter_12, parameter_14, species_29)
156. Transition camT_ca3_ACD to camR_ca3_ACD (conformational transition): camT_ca3_ACD => camR_ca3_ACD
   rate = compartment_0 * function_23(parameter_10, parameter_11, parameter_13, parameter_14, species_30)
157. Transition camT_ca3_BCD to camR_ca3_BCD (conformational transition): camT_ca3_BCD => camR_ca3_BCD
   rate = compartment_0 * function_24(parameter_10, parameter_12, parameter_13, parameter_14, species_31)
158. Transition camR_ca4_ABCD to camT_ca4_ABCD (conformational transition): camR_ca4_ABCD => camT_ca4_ABCD
   rate = compartment_0 * function_25(parameter_11, parameter_12, parameter_13, parameter_14, parameter_9, species_16)
159. Transition camT_ca4_ABCD to camR_ca4_ABCD (non-covalent binding): camT_ca4_ABCD => camR_ca4_ABCD
   rate = compartment_0 * function_26(parameter_10, parameter_11, parameter_12, parameter_13, parameter_14, species_32)
160. CaMKII binding to camR (non-covalent binding): camR + CaMKII => camR_CaMKII
   rate = compartment_0 * parameter_15 * species_0 * species_33
161. CaMKII binding to camR_ca1_A (non-covalent binding): camR_ca1_A + CaMKII => camR_ca1_A_CaMKII
   rate = compartment_0 * parameter_15 * species_2 * species_33
162. CaMKII binding to camR_ca1_B (non-covalent binding): camR_ca1_B + CaMKII => camR_ca1_B_CaMKII
   rate = compartment_0 * parameter_15 * species_3 * species_33
163. CaMKII binding to camR_ca1_C (non-covalent binding): camR_ca1_C + CaMKII => camR_ca1_C_CaMKII
   rate = compartment_0 * parameter_15 * species_4 * species_33
164. CaMKII binding to camR_ca1_D (non-covalent binding): camR_ca1_D + CaMKII => camR_ca1_D_CaMKII
   rate = compartment_0 * parameter_15 * species_5 * species_33
165. CaMKII binding to camR_ca2_AB (non-covalent binding): camR_ca2_AB + CaMKII => camR_ca2_AB_CaMKII
   rate = compartment_0 * parameter_15 * species_6 * species_33
166. CaMKII binding to camR_ca2_AC (non-covalent binding): camR_ca2_AC + CaMKII => camR_ca2_AC_CaMKII
   rate = compartment_0 * parameter_15 * species_7 * species_33
167. CaMKII binding to camR_ca2_AD: camR_ca2_AD + CaMKII => camR_ca2_AD_CaMKII
   rate = compartment_0 * parameter_15 * species_8 * species_33
168. CaMKII binding to camR_ca2_BC (non-covalent binding): camR_ca2_BC + CaMKII => camR_ca2_BC_CaMKII
   rate = compartment_0 * parameter_15 * species_9 * species_33
169. CaMKII binding to camR_ca2_BD (non-covalent binding): camR_ca2_BD + CaMKII => camR_ca2_BD_CaMKII
   rate = compartment_0 * parameter_15 * species_10 * species_33
170. CaMKII binding to camR_ca2_CD (non-covalent binding): camR_ca2_CD + CaMKII => camR_ca2_CD_CaMKII
   rate = compartment_0 * parameter_15 * species_11 * species_33
171. CaMKII binding to camR_ca3_ABC (non-covalent binding): camR_ca3_ABC + CaMKII => camR_ca3_ABC_CaMKII
   rate = compartment_0 * parameter_15 * species_12 * species_33
172. CaMKII binding to camR_ca3_ABD (non-covalent binding): camR_ca3_ABD + CaMKII => camR_ca3_ABD_CaMKII
   rate = compartment_0 * parameter_15 * species_13 * species_33
173. CaMKII binding to camR_ca3_ACD (non-covalent binding): camR_ca3_ACD + CaMKII => camR_ca3_ACD_CaMKII
   rate = compartment_0 * parameter_15 * species_14 * species_33
174. CaMKII binding to camR_ca3_BCD (non-covalent binding): camR_ca3_BCD + CaMKII => camR_ca3_BCD_CaMKII
   rate = compartment_0 * parameter_15 * species_15 * species_33
175. CaMKII binding to camR_ca4_ABCD (non-covalent binding): camR_ca4_ABCD + CaMKII => camR_ca4_ABCD_CaMKII
   rate = compartment_0 * parameter_15 * species_16 * species_33
176. CaMKII dissociation from camR (dissociation): camR_CaMKII => camR + CaMKII
   rate = compartment_0 * parameter_16 * species_34
177. CaMKII dissociation from camR_ca1_A (dissociation): camR_ca1_A_CaMKII => camR_ca1_A + CaMKII
   rate = compartment_0 * parameter_16 * species_35
178. CaMKII dissociation from camR_ca1_B (dissociation): camR_ca1_B_CaMKII => camR_ca1_B + CaMKII
   rate = compartment_0 * parameter_16 * species_36
179. CaMKII dissociation from camR_ca1_C (dissociation): camR_ca1_C_CaMKII => camR_ca1_C + CaMKII
   rate = compartment_0 * parameter_16 * species_37
180. CaMKII dissociation from camR_ca1_D (dissociation): camR_ca1_D_CaMKII => camR_ca1_D + CaMKII
   rate = compartment_0 * parameter_16 * species_38
181. CaMKII dissociation from camR_ca2_AB (dissociation): camR_ca2_AB_CaMKII => camR_ca2_AB + CaMKII
   rate = compartment_0 * parameter_16 * species_39
182. CaMKII dissociation from camR_ca2_AC (dissociation): camR_ca2_AC_CaMKII => camR_ca2_AC + CaMKII
   rate = compartment_0 * parameter_16 * species_40
183. CaMKII dissociation from camR_ca2_AD (dissociation): camR_ca2_AD_CaMKII => camR_ca2_AD + CaMKII
   rate = compartment_0 * parameter_16 * species_41
184. CaMKII dissociation from camR_ca2_BC (dissociation): camR_ca2_BC_CaMKII => camR_ca2_BC + CaMKII
   rate = compartment_0 * parameter_16 * species_42
185. CaMKII dissociation from camR_ca2_BD (dissociation): camR_ca2_BD_CaMKII => camR_ca2_BD + CaMKII
   rate = compartment_0 * parameter_16 * species_43
186. CaMKII dissociation from camR_ca2_CD (dissociation): camR_ca2_CD_CaMKII => camR_ca2_CD + CaMKII
   rate = compartment_0 * parameter_16 * species_44
187. CaMKII dissociation from camR_ca3_ABC (dissociation): camR_ca3_ABC_CaMKII => camR_ca3_ABC + CaMKII
   rate = compartment_0 * parameter_16 * species_45
188. CaMKII dissociation from camR_ca3_ABD (dissociation): camR_ca3_ABD_CaMKII => camR_ca3_ABD + CaMKII
   rate = compartment_0 * parameter_16 * species_46
189. CaMKII dissociation from camR_ca3_ACD (dissociation): camR_ca3_ACD_CaMKII => camR_ca3_ACD + CaMKII
   rate = compartment_0 * parameter_16 * species_47
190. CaMKII dissociation from camR_ca3_BCD (dissociation): camR_ca3_BCD_CaMKII => camR_ca3_BCD + CaMKII
   rate = compartment_0 * parameter_16 * species_48
191. CaMKII dissociation from camR_ca4_ABCD (dissociation): camR_ca4_ABCD_CaMKII => camR_ca4_ABCD + CaMKII
   rate = compartment_0 * parameter_16 * species_49
192. PP2B binding to camR (non-covalent binding): camR + PP2B => camR_PP2B
   rate = compartment_0 * parameter_17 * species_0 * species_50
   Reactome REACT_15299
193. PP2B binding to camR_ca1_A (non-covalent binding): camR_ca1_A + PP2B => camR_ca1_A_PP2B
   rate = compartment_0 * parameter_17 * species_2 * species_50
   Reactome REACT_15299
194. PP2B binding to camR_ca1_B (non-covalent binding): camR_ca1_B + PP2B => camR_ca1_B_PP2B
   rate = compartment_0 * parameter_17 * species_3 * species_50
   Reactome REACT_15299
195. PP2B binding to camR_ca1_C (non-covalent binding): camR_ca1_C + PP2B => camR_ca1_C_PP2B
   rate = compartment_0 * parameter_17 * species_4 * species_50
   Reactome REACT_15299
196. PP2B binding to camR_ca1_D (non-covalent binding): camR_ca1_D + PP2B => camR_ca1_D_PP2B
   rate = compartment_0 * parameter_17 * species_5 * species_50
   Reactome REACT_15299
197. PP2B binding to camR_ca2_AB (non-covalent binding): camR_ca2_AB + PP2B => camR_ca2_AB_PP2B
   rate = compartment_0 * parameter_17 * species_6 * species_50
   Reactome REACT_15299
198. PP2B binding to camR_ca2_AC (non-covalent binding): camR_ca2_AC + PP2B => camR_ca2_AC_PP2B
   rate = compartment_0 * parameter_17 * species_7 * species_50
   Reactome REACT_15299
199. PP2B binding to camR_ca2_AD (non-covalent binding): camR_ca2_AD + PP2B => camR_ca2_AD_PP2B
   rate = compartment_0 * parameter_17 * species_8 * species_50
   Reactome REACT_15299
200. PP2B binding to camR_ca2_BC (non-covalent binding): camR_ca2_BC + PP2B => camR_ca2_BC_PP2B
   rate = compartment_0 * parameter_17 * species_9 * species_50
   Reactome REACT_15299
201. PP2B binding to camR_ca2_BD (non-covalent binding): camR_ca2_BD + PP2B => camR_ca2_BD_PP2B
   rate = compartment_0 * parameter_17 * species_10 * species_50
   Reactome REACT_15299
202. PP2B binding to camR_ca2_CD (non-covalent binding): camR_ca2_CD + PP2B => camR_ca2_CD_PP2B
   rate = compartment_0 * parameter_17 * species_11 * species_50
   Reactome REACT_15299
203. PP2B binding to camR_ca3_ABC (non-covalent binding): camR_ca3_ABC + PP2B => camR_ca3_ABC_PP2B
   rate = compartment_0 * parameter_17 * species_12 * species_50
   Reactome REACT_15299
204. PP2B binding to camR_ca3_ABD (non-covalent binding): camR_ca3_ABD + PP2B => camR_ca3_ABD_PP2B
   rate = compartment_0 * parameter_17 * species_13 * species_50
   Reactome REACT_15299
205. PP2B binding to camR_ca3_ACD (non-covalent binding): camR_ca3_ACD + PP2B => camR_ca3_ACD_PP2B
   rate = compartment_0 * parameter_17 * species_14 * species_50
   Reactome REACT_15299
206. PP2B binding to camR_ca3_BCD (non-covalent binding): camR_ca3_BCD + PP2B => camR_ca3_BCD_PP2B
   rate = compartment_0 * parameter_17 * species_15 * species_50
   Reactome REACT_15299
207. PP2B binding to camR_ca4_ABCD (non-covalent binding): camR_ca4_ABCD + PP2B => camR_ca4_ABCD_PP2B
   rate = compartment_0 * parameter_17 * species_16 * species_50
   Reactome REACT_15299
208. PP2B dissociation from camR (dissociation): camR_PP2B => camR + PP2B
   rate = compartment_0 * parameter_18 * species_51
209. PP2B dissociation from camR_ca1_A (dissociation): camR_ca1_A_PP2B => camR_ca1_A + PP2B
   rate = compartment_0 * parameter_18 * species_52
210. PP2B dissociation from camR_ca1_B (dissociation): camR_ca1_B_PP2B => camR_ca1_B + PP2B
   rate = compartment_0 * parameter_18 * species_53
211. PP2B dissociation from camR_ca1_C (dissociation): camR_ca1_C_PP2B => camR_ca1_C + PP2B
   rate = compartment_0 * parameter_18 * species_54
212. PP2B dissociation from camR_ca1_D (dissociation): camR_ca1_D_PP2B => camR_ca1_D + PP2B
   rate = compartment_0 * parameter_18 * species_55
213. PP2B dissociation from camR_ca2_AB (dissociation): camR_ca2_AB_PP2B => camR_ca2_AB + PP2B
   rate = compartment_0 * parameter_18 * species_56
214. PP2B dissociation from camR_ca2_AC (dissociation): camR_ca2_AC_PP2B => camR_ca2_AC + PP2B
   rate = compartment_0 * parameter_18 * species_57
215. PP2B dissociation from camR_ca2_AD (dissociation): camR_ca2_AD_PP2B => camR_ca2_AD + PP2B
   rate = compartment_0 * parameter_18 * species_58
216. PP2B dissociation from camR_ca2_BC (dissociation): camR_ca2_BC_PP2B => camR_ca2_BC + PP2B
   rate = compartment_0 * parameter_18 * species_59
217. PP2B dissociation from camR_ca2_BD (dissociation): camR_ca2_BD_PP2B => camR_ca2_BD + PP2B
   rate = compartment_0 * parameter_18 * species_60
218. PP2B dissociation from camR_ca2_CD (dissociation): camR_ca2_CD_PP2B => camR_ca2_CD + PP2B
   rate = compartment_0 * parameter_18 * species_61
219. PP2B dissociation from camR_ca3_ABC (dissociation): camR_ca3_ABC_PP2B => camR_ca3_ABC + PP2B
   rate = compartment_0 * parameter_18 * species_62
220. PP2B dissociation from camR_ca3_ABD (dissociation): camR_ca3_ABD_PP2B => camR_ca3_ABD + PP2B
   rate = compartment_0 * parameter_18 * species_63
221. PP2B dissociation from camR_ca3_ACD (dissociation): camR_ca3_ACD_PP2B => camR_ca3_ACD + PP2B
   rate = compartment_0 * parameter_18 * species_64
222. PP2B dissociation from camR_ca3_BCD (dissociation): camR_ca3_BCD_PP2B => camR_ca3_BCD + PP2B
   rate = compartment_0 * parameter_18 * species_65
223. PP2B dissociation from camR_ca4_ABCD (dissociation): camR_ca4_ABCD_PP2B => camR_ca4_ABCD + PP2B
   rate = compartment_0 * parameter_18 * species_66
224. Ca binding to camR_CaMKII site A (non-covalent binding): camR_CaMKII + ca => camR_ca1_A_CaMKII
   rate = compartment_0 * parameter_0 * species_34 * species_1
225. Ca binding to camR_CaMKII site B (non-covalent binding): camR_CaMKII + ca => camR_ca1_B_CaMKII
   rate = compartment_0 * parameter_0 * species_34 * species_1
226. Ca binding to camR_CaMKII site C (non-covalent binding): camR_CaMKII + ca => camR_ca1_C_CaMKII
   rate = compartment_0 * parameter_0 * species_34 * species_1
227. Ca binding to camR_CaMKII site D (non-covalent binding): camR_CaMKII + ca => camR_ca1_D_CaMKII
   rate = compartment_0 * parameter_0 * species_34 * species_1
228. Ca dissociation from camR_ca1_CaMKII site A (dissociation): camR_ca1_A_CaMKII => camR_CaMKII + ca
   rate = compartment_0 * parameter_1 * species_35
229. Ca dissociation from camR_ca1_CaMKII site C (dissociation): camR_ca1_C_CaMKII => camR_CaMKII + ca
   rate = compartment_0 * parameter_3 * species_37
230. Ca dissociation from camR_ca1_CaMKII site D (dissociation): camR_ca1_D_CaMKII => camR_CaMKII + ca
   rate = compartment_0 * parameter_4 * species_38
231. Ca binding to camR_ca1_A_CaMKII site B (non-covalent binding): camR_ca1_A_CaMKII + ca => camR_ca2_AB_CaMKII
   rate = compartment_0 * parameter_0 * species_35 * species_1
232. Ca binding to camR_ca1_A_CaMKII site C (non-covalent binding): camR_ca1_A_CaMKII + ca => camR_ca2_AC_CaMKII
   rate = compartment_0 * parameter_0 * species_35 * species_1
233. Ca binding to camR_ca1_A_CaMKII site D (non-covalent binding): camR_ca1_A_CaMKII + ca => camR_ca2_AD_CaMKII
   rate = compartment_0 * parameter_0 * species_35 * species_1
234. Ca binding to camR_ca1_B_CaMKII site A (non-covalent binding): camR_ca1_B_CaMKII + ca => camR_ca2_AB_CaMKII
   rate = compartment_0 * parameter_0 * species_36 * species_1
235. Ca binding to camR_ca1_B_CaMKII site C (non-covalent binding): camR_ca1_B_CaMKII + ca => camR_ca2_BC_CaMKII
   rate = compartment_0 * parameter_0 * species_36 * species_1
236. Ca binding to camR_ca1_B_CaMKII site D (non-covalent binding): camR_ca1_B_CaMKII + ca => camR_ca2_BD_CaMKII
   rate = compartment_0 * parameter_0 * species_36 * species_1
237. Ca binding to camR_ca1_C_CaMKII site A (non-covalent binding): camR_ca1_C_CaMKII + ca => camR_ca2_AC_CaMKII
   rate = compartment_0 * parameter_0 * species_37 * species_1
238. Ca binding to camR_ca1_C_CaMKII site B (non-covalent binding): camR_ca1_C_CaMKII + ca => camR_ca2_BC_CaMKII
   rate = compartment_0 * parameter_0 * species_37 * species_1
239. Ca binding to camR_ca1_C_CaMKII site D (non-covalent binding): camR_ca1_C_CaMKII + ca => camR_ca2_CD_CaMKII
   rate = compartment_0 * parameter_0 * species_37 * species_1
240. Ca binding to camR_ca1_D_CaMKII site A (non-covalent binding): camR_ca1_D_CaMKII + ca => camR_ca2_AD_CaMKII
   rate = compartment_0 * parameter_0 * species_38 * species_1
241. Ca binding to camR_ca1_D_CaMKII site B (non-covalent binding): camR_ca1_D_CaMKII + ca => camR_ca2_BD_CaMKII
   rate = compartment_0 * parameter_0 * species_38 * species_1
242. Ca binding to camR_ca1_D_CaMKII site C (non-covalent binding): camR_ca1_D_CaMKII + ca => camR_ca2_CD_CaMKII
   rate = compartment_0 * parameter_0 * species_38 * species_1
243. Ca dissociation from camR_ca2_AB_CaMKII site A (dissociation): camR_ca2_AB_CaMKII => camR_ca1_B_CaMKII + ca
   rate = compartment_0 * parameter_1 * species_39
244. Ca dissociation from camR_ca2_AB_CaMKII site B (dissociation): camR_ca2_AB_CaMKII => camR_ca1_A_CaMKII + ca
   rate = compartment_0 * parameter_2 * species_39
245. Ca dissociation from camR_ca2_AC_CaMKII site A (dissociation): camR_ca2_AC_CaMKII => camR_ca1_C_CaMKII + ca
   rate = compartment_0 * parameter_1 * species_40
246. Ca dissociation from camR_ca2_AC_CaMKII site C (dissociation): camR_ca2_AC_CaMKII => camR_ca1_A_CaMKII + ca
   rate = compartment_0 * parameter_3 * species_40
247. Ca dissociation from camR_ca2_AD_CaMKII site A (dissociation): camR_ca2_AD_CaMKII => camR_ca1_D_CaMKII + ca
   rate = compartment_0 * parameter_1 * species_41
248. Ca dissociation from camR_ca2_AD_CaMKII site D (dissociation): camR_ca2_AD_CaMKII => camR_ca1_A_CaMKII + ca
   rate = compartment_0 * parameter_4 * species_41
249. Ca dissociation from camR_ca2_BC_CaMKII site B (dissociation): camR_ca2_BC_CaMKII => camR_ca1_C_CaMKII + ca
   rate = compartment_0 * parameter_2 * species_42
250. Ca dissociation from camR_ca2_BC_CaMKII site C (dissociation): camR_ca2_BC_CaMKII => camR_ca1_B_CaMKII + ca
   rate = compartment_0 * parameter_3 * species_42
251. Ca dissociation from camR_ca2_BD_CaMKII site B (dissociation): camR_ca2_BD_CaMKII => camR_ca1_D_CaMKII + ca
   rate = compartment_0 * parameter_2 * species_43
252. Ca dissociation from camR_ca2_BD_CaMKII site D (dissociation): camR_ca2_BD_CaMKII => camR_ca1_B_CaMKII + ca
   rate = compartment_0 * parameter_4 * species_43
253. Ca dissociation from camR_ca2_CD_CaMKII site C (dissociation): camR_ca2_CD_CaMKII => camR_ca1_D_CaMKII + ca
   rate = compartment_0 * parameter_3 * species_44
254. Ca dissociation from camR_ca2_CD_CaMKII site D (dissociation): camR_ca2_CD_CaMKII => camR_ca1_C_CaMKII + ca
   rate = compartment_0 * parameter_4 * species_44
255. Ca binding to camR_ca2_AB_CaMKII site C (non-covalent binding): camR_ca2_AB_CaMKII + ca => camR_ca3_ABC_CaMKII
   rate = compartment_0 * parameter_0 * species_39 * species_1
256. Ca binding to camR_ca2_AB_CaMKII site D (non-covalent binding): camR_ca2_AB_CaMKII + ca => camR_ca3_ABD_CaMKII
   rate = compartment_0 * parameter_0 * species_39 * species_1
257. Ca binding to camR_ca2_AC_CaMKII site B (non-covalent binding): camR_ca2_AC_CaMKII + ca => camR_ca3_ABC_CaMKII
   rate = compartment_0 * parameter_0 * species_40 * species_1
258. Ca binding to camR_ca2_AC_CaMKII site D (non-covalent binding): camR_ca2_AC_CaMKII + ca => camR_ca3_ACD_CaMKII
   rate = compartment_0 * parameter_0 * species_40 * species_1
259. Ca binding to camR_ca2_AD_CaMKII site B (non-covalent binding): camR_ca2_AD_CaMKII + ca => camR_ca3_ABD_CaMKII
   rate = compartment_0 * parameter_0 * species_41 * species_1